EE2 and LNG affected the phosphorylation of proteins involved in brain development, synaptic plasticity, neurogenesis, synaptic transmission, and calcium ion homeostasis although the specific phosphorylation profiles varied
Early phosphoproteomic changes for adverse outcome pathway development in the fathead minnow (Pimephales promelas) brain. L. C. Smith, et al. Sci Rep. 2018;8:10212. PMC6033950, F6

EE2 and LNG affected the phosphorylation of proteins involved in brain development, synaptic plasticity, neurogenesis, synaptic transmission, and calcium ion homeostasis although the specific phosphorylation profiles varied. Figures depict union pathways of proteins phosphorylated in response to EE2 (a) and LNG (b) and their interactions with significantly enriched (p < 0.05) cell processes (gray boxes) as determined by subnetwork enrichment analysis using Pathway Studio 9 (Ariadne Genomics) operating on the ResNet 10.0 mammalian database. Proteins exhibiting increased phosphorylation are colored red, proteins exhibiting decreased phosphorylation are colored green, and phosphoproteins that were not identified in a specific treatment are colored gray. Red linkages indicate up-regulation, green linkages indicate down-regulation, and gray linkages indicate unknown regulation.

Automatic matches of the figure's words to Homo sapiens gene names (unchecked): SIN3A, ABCA1, TSC2, DNMT1, ARID1B, SPEN, RGS14, BASP1, TP53, SCG2, AHI1, CREBBP, MKI67, RBL1, PTGS2, CSPG4, MYO5A, EXOC3, SETDB1, KMT2A, ANK3, APC, SCN8A, TSPO, PLXDC2, MEF2C, MAPT, STMN1, RIMS1, RYR1, VIM, DPYSL2, SIX4, GRIN2D, ESCO2, MBP, TRPV1, MAP1A, OTOF, TTN, CSPG5, IGSF9, ENO1, ZP3, PKD1, OC90, ANK2, CACNA1B
